Lamins
Signalling relations curated in SPIKE. Organism: Homo sapiens.
The major structural proteins of the envelope,

- Family with members: LMNA, LMNB1, LMNB2
- Upstream: PRKC inhibits (-) Lamins by phosphorylation, acting on LMNA [Goss 1994, PMID 8034666]
- Upstream: CycB-Cdc2 inhibits (-) Lamins by phosphorylation, acting on LMNA [Haas 1993, PMID 7925482] [Buendia 2001, PMID 11766879]